MNXR177034: dATP(dGTP)-DNA purinetransferase

Reaction: a deoxyribonucleic acid + 2-deoxyribose 5-triphosphate = dGTP + Depurinated-DNA
Not balanced or not checked.
Compounds:
- a deoxyribonucleic acid (MNXM162317; metacycM:DNA-N), C10H14O14P3*4, charge -3, SMILES [*]OP(=O)([O-])OC[C@H]1O[C@@H]([*])C[C@@H]1OP(=O)([O-])OC[C@H]1O[C@@H]([*])C[C@@H]1OP(=O)([O-])O[*]
- 2-deoxyribose 5-triphosphate (MNXM91171; chebi:72943), C5H9O13P3, charge -4, SMILES O=P([O-])([O-])OP(=O)([O-])OP(=O)([O-])OC[C@H]1O[C@@H](O)C[C@@H]1O
- dGTP (MNXM344; chebi:61429), C10H12N5O13P3, charge -4, SMILES NC1=NC2=C(N=CN2[C@H]2C[C@H](O)[C@@H](COP(=O)([O-])OP(=O)([O-])OP(=O)([O-])[O-])O2)C(=O)N1
- Depurinated-DNA (MNXM728960; seedM:cpd26946), C10H15O15P3*3, charge -3, SMILES [*]OP(=O)([O-])OC[C@H]1O[C@@H](O)C[C@@H]1OP(=O)([O-])OC[C@H]1O[C@@H]([*])C[C@@H]1OP(=O)([O-])O[*]
EC numbers: 2.6.99.1 (dATP(dGTP)--DNA purinetransferase)

The same reaction in each source database:
- ModelSEED rxn24517 (dATP(dGTP)-DNA purinetransferase; RXN-7910.c; dATP(dGTP):depurinated-DNA purine transferase): dGTP + Depurinated-DNA = Deoxyribose triphosphate + DNA-N
